EC 5.4.3.2: lysine 2,3-aminomutase

Class: Isomerases (EC 5.-.-.-) > Intramolecular transferases (EC 5.4.-.-) > Transferring amino groups (EC 5.4.3.-)
Reaction catalysed:
- L-lysine = (3S)-3,6-diaminohexanoate
Rhea reactions: L-lysine = (3S)-3,6-diaminohexanoate (RHEA:19177)
Comments:
- This enzyme is a member of the 'AdoMet radical' (radical SAM) family.
- It contains pyridoxal phosphate and a [4Fe-4S] cluster and binds an exchangeable S-adenosyl-L-methionine molecule.
- Activity in vitro requires a strong reductant such as dithionite and strictly anaerobic conditions.
- A 5'-deoxyadenosyl radical is generated during the reaction cycle by reductive cleavage of S-adenosyl-L-methionine, mediated by the iron-sulfur cluster.
- S-adenosyl-L-methionine is regenerated at the end of the reaction.
Cofactors recorded on its proteins: [4Fe-4S] cluster (6), pyridoxal 5'-phosphate (6), Zn(2+) (4), Co(2+) (1)
Pathways recorded on its proteins:
- Amino-acid degradation; L-lysine degradation via acetate pathway (4)

Swiss-Prot proteins (6 in 6 organisms):
- Acetoanaerobium sticklandii (strain ATCC 12662 / DSM 519 / JCM 1433 / CCUG 9281 / NCIMB 10654 / HF) (Clostridium sticklandii): kamA (E3PRJ8)
- Bacillus subtilis (strain 168): kamA (O34676)
- Clostridium subterminale: kamA (Q9XBQ8)
- Fusobacterium nucleatum subsp. nucleatum (strain ATCC 25586 / DSM 15643 / BCRC 10681 / CIP 101130 / JCM 8532 / KCTC 2640 / LMG 13131 / VPI 4355): kamA (Q8RHX4)
- Methanococcus maripaludis (strain DSM 14266 / JCM 13030 / NBRC 101832 / S2 / LL): ablA (Q6LYX4)
- Methanosarcina mazei (strain ATCC BAA-159 / DSM 3647 / Goe1 / Go1 / JCM 11833 / OCM 88) (Methanosarcina frisia): ablA (Q8PYC9)
